Low affinity cationic amino acid transporter 2 (gene SLC7A2, UniProt P52569, HMDBP03488, locus 8p22-p21.3); also called CAT-2, CAT2, Solute carrier family 7 member 2

Organism: Homo sapiens
Type: enzyme
Location: Membrane; Multi-pass membrane protein
General function: Involved in transport
Specific function: Low-affinity, high capacity permease involved in the transport of the cationic amino acids (arginine, lysine and ornithine). Plays a regulatory role in classical or alternative activation of macrophages
Domains: AA_permease (PF00324)

Associated metabolites
Ornithine (PMID 16703566, 17065601, 12679322)

Pathways
2-aminoadipic 2-oxoadipic aciduria (SMP00719); Glutaric Aciduria Type I (SMP00186); Hyperlysinemia I, Familial (SMP00527); Hyperlysinemia II or Saccharopinuria (SMP00528); Lysine degradation (map00310); Pyridoxine dependency with seizures (SMP00571); Saccharopinuria/Hyperlysinemia II (SMP00239)

Gene Ontology
Component: cell part; membrane; membrane part; intrinsic to membrane; integral to membrane
Function: amino acid transmembrane transporter activity; amine transmembrane transporter activity; active transmembrane transporter activity; transmembrane transporter activity; transporter activity
Process: transport; establishment of localization; transmembrane transport; amine transport; amino acid transport

References
PMID 15489334, PMID 18669648, PMID 17974005, PMID 16421571, PMID 8954799, PMID 9174363